hopanoid biosynthesis (bacteria)

Organisms with evidence: Panax ginseng, Arabidopsis thaliana, Botryococcus braunii BOT22, Rhodopseudomonas palustris BisB5, Saccharomyces cerevisiae, Homo sapiens, Rhodopseudomonas palustris CGA009, Adiantum capillus-veneris, Rhodopseudomonas palustris TIE-1, Alicyclobacillus acidocaldarius subsp. acidocaldarius DSM 446
Source: MetaCyc
The source copy stores no step order; order and directions below are inferred from shared metabolites.

Identifier: PWY-7072
Pathway class: Triterpenoid Biosynthesis
Expected taxonomic range: Bacteria
Key reactions: hopan-22-ol synthase; hop-22(29)-ene synthase

Reactions in order:
1. 2 (2E,6E)-farnesyl diphosphate => presqualene diphosphate + diphosphate (EC 2.5.1.103; RXN-12263)
   enzyme: farnesyl-diphosphate:farnesyl-diphosphate farnesyltransferase [Panax ginseng], encoded by PSS (O48666)
   enzyme: farnesyl-diphosphate:farnesyl-diphosphate farnesyltransferase [Arabidopsis thaliana], encoded by SQS2 (At4g34650), SQS1 (At4g34640); located in endoplasmic reticulum
   enzyme: squalene synthase [Botryococcus braunii], encoded by SS (Q9SDW9)
   enzyme: presqualene diphosphate synthase [Rhodopseudomonas palustris BisB5], encoded by hpnD (Q133E1)
   enzyme: farnesyl-diphosphate:farnesyl-diphosphate farnesyltransferase [Saccharomyces cerevisiae], encoded by ERG9 (YHR190W)
   enzyme: presqualene diphosphate synthase [Botryococcus braunii], encoded by SSL-1 (G0Y286)
   enzyme: farnesyl-diphosphate:farnesyl-diphosphate farnesyltransferase [Homo sapiens], encoded by FDFT1 (P37268); inhibited by zaragozic acid C (competitive); located in endoplasmic reticulum
2. presqualene diphosphate + H2O => hydroxysqualene + diphosphate (EC 4.2.3.156; RXN-17129)
   enzyme: hydroxysqualene synthase [Rhodopseudomonas palustris], encoded by hpnC (RPA3743)
3. hydroxysqualene + FADH2 => squalene + FAD + H2O + H+ (EC 1.17.8.1; RXN-17128)
   enzyme: hydroxysqualene dehydroxylase [Rhodopseudomonas palustris], encoded by hpnE (RPA3741); cofactors: FAD
4. squalene => hop-22(29)-ene (EC 5.4.99.17; 5.4.99.17-RXN)
   enzyme: hop-22(29)-ene synthase [Adiantum capillus-veneris], encoded by ACH (A8R7G4)
   enzyme: squalene hopene cyclase, gene not recorded; inhibited by n-octyl-beta-D-thioglucopyranoside, Triton X-100
   enzyme: squalene hopene cyclase [Rhodopseudomonas palustris], encoded by hpnF (B3QHC3)
   enzyme: squalene-hopene cyclase [Alicyclobacillus acidocaldarius], encoded by shc (Aaci_2443); activated by taurodeoxycholate; inhibited by N-ethylmaleimide, Fe2+, (2E,6E)-farnesol, dodecyltrimethylammonium (competitive), dodecyldimethylamine oxide (competitive), diethylpyrocarbonate, 2-azasqualene, p-chloromercuribenzoate, amo-1618 (competitive), Cu2+
5. S-adenosyl-L-methionine + hop-22(29)-ene + a reduced unknown electron carrier => adenosyl hopane + L-methionine + H+ + an oxidized unknown electron carrier (RXN-13528)
   enzyme: adenosyl hopane synthase [Rhodopseudomonas palustris], encoded by hpnH (B3QHB8)
6. adenosyl hopane + H2O => ribosyl hopane + adenine (RXN-13529)
   enzyme: ribosyl hopane synthase [Rhodopseudomonas palustris], encoded by hpnG (B3QHC2)
7. ribosyl hopane <=> formyl hopane (RXN-13530; spontaneous)
8. formyl hopane + a reduced unknown electron carrier => bacteriohopanetetrol + an oxidized unknown electron carrier (RXN-13531)
   enzyme: bacteriohopanetetrol synthase, gene not recorded
9. S-adenosyl-L-methionine + bacteriohopanetetrol + methylcob(III)alamin => 2-methylbacteriohopanetetrol + 5'-deoxyadenosine + L-methionine + cob(III)alamin (EC 2.1.1.-; RXN-13532)
   enzyme: 2-methylbacteriohopanetetrol synthase [Rhodopseudomonas palustris], encoded by hpnP (Rpal_4269)
10. formyl hopane + L-glutamate => aminobacteriohopanetriol + 2-oxoglutarate (RXN-13533)
   enzyme: aminobacteriohopanetriol synthase [Rhodopseudomonas palustris], encoded by hpnO (B3QHB5)
   follows step 7
11. squalene + H2O => tetrahymanol (EC 4.2.1.123; RXN-12337)
   enzyme: tetrahymanol synthase, gene not recorded
   follows step 3
12. S-adenosyl-L-methionine + tetrahymanol + methylcob(III)alamin => 2-methyltetrahymanol + 5'-deoxyadenosine + L-methionine + cob(III)alamin (EC 2.1.1.-; RXN-13534)
   enzyme: 2-methyltetrahymanol synthase [Rhodopseudomonas palustris], encoded by hpnP (Rpal_4269)
13. squalene + H2O => hopan-22-ol (EC 4.2.1.129; RXN-4961)
   enzyme: squalene-hopanol cyclase [Alicyclobacillus acidocaldarius], encoded by shc (Aaci_2443)
   enzyme: hopan-22-ol synthase [Adiantum capillus-veneris], encoded by ACH (A8R7G4)
   enzyme: squalene hopanol cyclase, gene not recorded (protein squalene hopene cyclase)
   enzyme: squalenehopanol cyclase [Rhodopseudomonas palustris], encoded by hpnF (B3QHC3)
   follows step 3
14. S-adenosyl-L-methionine + hopan-22-ol + methylcob(III)alamin => 2-methyldiplopterol + 5'-deoxyadenosine + L-methionine + cob(III)alamin (EC 2.1.1.-; RXN-13535)
   enzyme: 2-methyldiplopterol synthase [Rhodopseudomonas palustris], encoded by hpnP (Rpal_4269)

Genes (17): PSS, SQS2, SS, hpnD, ERG9, SSL-1, FDFT1, SQS1, hpnC, hpnE, ACH, hpnF, shc, hpnH, hpnG, hpnP, hpnO
